Category: Intracranial Sinus Thrombophlebitis
Organism: Homo sapiens
Source: DisGeNet, disease

Members (2):
1. F2, MTHFR